GMP biosynthesis via salvage pathway in Tritrichomonas foetus (Trichomonas foetus) (Tritrichomonas suis)

Class: Purine metabolism

Sub-pathway: GMP from guanine
Step 1 of 1: Hypoxanthine-guanine-xanthine phosphoribosyltransferase, gene HPT, UniProt P51900, EC 2.4.2.22, 2.4.2.8
  hypoxanthine + 5-phospho-alpha-D-ribose 1-diphosphate => IMP + diphosphate [RHEA:17973]
  guanine + 5-phospho-alpha-D-ribose 1-diphosphate => GMP + diphosphate [RHEA:25424]
  xanthine + 5-phospho-alpha-D-ribose 1-diphosphate => XMP + diphosphate [RHEA:10800]
  Cofactors: Mg(2+)
  Location: Cytoplasm
